MNXR99716: Fumarate transport, mitochondrial

Reaction: fumarate [side 1] + phosphate [side 2] = fumarate [side 2] + phosphate [side 1]
Mass and charge balanced. Transport between compartments.
Compounds:
- fumarate (MNXM737340; chebi:29806), C4H2O4, charge -2, SMILES O=C([O-])/C=C/C(=O)[O-]
- phosphate (MNXM9; chebi:43474), HO4P, charge -2, SMILES [H]OP(=O)([O-])[O-]

The same reaction in each source database:
- BiGG FUMtm (Fumarate transport, mitochondrial): Phosphate [cytosol] + Fumarate [mitochondrion] = Fumarate [cytosol] + Phosphate [mitochondrion]
- VMH FUMtm: hydrogenphosphate [mitochondrion] + Fumarate [cytosol] => hydrogenphosphate [cytosol] + Fumarate [mitochondrion]
